Ligand: Slc17a6+Gls
Organism: Mus musculus

Receptors in cell-cell communication lists:
- Gria1 (Glutamate receptor 1): listed by CellChatDB v2; Glutamate signalling; non-protein signaling; PMID 24155668, 14612154
- Gria2 (Glutamate receptor 2): listed by CellChatDB v2; Glutamate signalling; non-protein signaling; PMID 24155668, 14612154
- Gria3 (Glutamate receptor 3): listed by CellChatDB v2; Glutamate signalling; non-protein signaling; PMID 24155668, 14612154
- Gria4 (Glutamate receptor 4): listed by CellChatDB v2; Glutamate signalling; non-protein signaling; PMID 24155668, 14612154
- Grik1 (Glutamate receptor ionotropic, kainate 1): listed by CellChatDB v2; Glutamate signalling; non-protein signaling; PMID 24155668, 14612154
- Grik1+Grik4: listed by CellChatDB v2; Glutamate signalling; non-protein signaling; PMID 24155668, 31776169, 32594024
- Grik1+Grik5: listed by CellChatDB v2; Glutamate signalling; non-protein signaling; PMID 24155668, 31776169, 32594024
- Grik2 (Glutamate receptor ionotropic, kainate 2): listed by CellChatDB v2; Glutamate signalling; non-protein signaling; PMID 24155668, 14612154
- Grik2+Grik4: listed by CellChatDB v2; Glutamate signalling; non-protein signaling; PMID 24155668, 31776169, 32594024
- Grik2+Grik5: listed by CellChatDB v2; Glutamate signalling; non-protein signaling; PMID 24155668, 31776169, 32594024
- Grik3 (Glutamate receptor ionotropic, kainate 3): listed by CellChatDB v2; Glutamate signalling; non-protein signaling; PMID 24155668, 14612154
- Grik3+Grik4: listed by CellChatDB v2; Glutamate signalling; non-protein signaling; PMID 24155668, 31776169, 32594024
- Grik3+Grik5: listed by CellChatDB v2; Glutamate signalling; non-protein signaling; PMID 24155668, 31776169, 32594024
- Grin1+Grin2a: listed by CellChatDB v2; Glutamate signalling; non-protein signaling; PMID 24155668, 31776169, 32594024
- Grin1+Grin2b: listed by CellChatDB v2; Glutamate signalling; non-protein signaling; PMID 24155668, 31776169, 32594024
- Grin1+Grin2c: listed by CellChatDB v2; Glutamate signalling; non-protein signaling; PMID 24155668, 31776169, 32594024
- Grin1+Grin2d: listed by CellChatDB v2; Glutamate signalling; non-protein signaling; PMID 24155668, 31776169, 32594024
- Grm1 (Metabotropic glutamate receptor 1): listed by CellChatDB v2; Glutamate signalling; non-protein signaling; PMID 24155668, 14612154
- Grm2 (Metabotropic glutamate receptor 2): listed by CellChatDB v2; Glutamate signalling; non-protein signaling; PMID 24155668, 14612154
- Grm3 (Metabotropic glutamate receptor 3): listed by CellChatDB v2; Glutamate signalling; non-protein signaling; PMID 24155668, 14612154
- Grm4 (Metabotropic glutamate receptor 4): listed by CellChatDB v2; Glutamate signalling; non-protein signaling; PMID 24155668, 14612154
- Grm5 (Metabotropic glutamate receptor 5): listed by CellChatDB v2; Glutamate signalling; non-protein signaling; PMID 24155668, 14612154
- Grm6 (Metabotropic glutamate receptor 6): listed by CellChatDB v2; Glutamate signalling; non-protein signaling; PMID 24155668, 14612154
- Grm7 (Metabotropic glutamate receptor 7): listed by CellChatDB v2; Glutamate signalling; non-protein signaling; PMID 24155668, 14612154
- Grm8 (Metabotropic glutamate receptor 8): listed by CellChatDB v2; Glutamate signalling; non-protein signaling; PMID 24155668, 14612154